Organism: Bartonella tribocorum (strain DSM 28219 / CCUG 45778 / CIP 105476 / IBS 506)

Sub-pathway: chorismate from D-erythrose 4-phosphate and phosphoenolpyruvate
Step 2 of 7: 3-dehydroquinate synthase, gene aroB (BT_2662), UniProt A9IZS4, EC 4.2.3.4
  7-phospho-2-dehydro-3-deoxy-D-arabino-heptonate = 3-dehydroquinate + phosphate [RHEA:21968]
  Cofactors: Co(2+), Zn(2+), NAD(+)
  Location: Cytoplasm
  Function: Catalyzes the conversion of 3-deoxy-D-arabino-heptulosonate 7-phosphate (DAHP) to dehydroquinate (DHQ).
  Evidence for the pathway: by sequence model
Step 3 of 7: 3-dehydroquinate dehydratase, gene aroQ (BT_0132), UniProt A9IM00, EC 4.2.1.10
  3-dehydroquinate = 3-dehydroshikimate + H2O [RHEA:21096]
  Function: Catalyzes a trans-dehydration via an enolate intermediate.
  Evidence for the pathway: by sequence model
Step 4 of 7: Shikimate dehydrogenase (NADP(+)), gene aroE (BT_0003), UniProt A9IKY5, EC 1.1.1.25
  shikimate + NADP(+) = 3-dehydroshikimate + NADPH + H(+) [RHEA:17737]
  Function: Involved in the biosynthesis of the chorismate, which leads to the biosynthesis of aromatic amino acids. Catalyzes the reversible NADPH linked reduction of 3-dehydroshikimate (DHSA) to yield shikimate (SA).
  Evidence for the pathway: by sequence model
Step 6 of 7: 3-phosphoshikimate 1-carboxyvinyltransferase, gene aroA (BT_0084), UniProt A9ILL7, EC 2.5.1.19
  3-phosphoshikimate + phosphoenolpyruvate => 5-O-(1-carboxyvinyl)-3-phosphoshikimate + phosphate [RHEA:21256]
  Location: Cytoplasm
  Function: Catalyzes the transfer of the enolpyruvyl moiety of phosphoenolpyruvate (PEP) to the 5-hydroxyl of shikimate-3-phosphate (S3P) to produce enolpyruvyl shikimate-3-phosphate and inorganic phosphate.
  Evidence for the pathway: by sequence model
Step 7 of 7: Chorismate synthase, gene aroC (BT_0645), UniProt A9IQN4, EC 4.2.3.5
  5-O-(1-carboxyvinyl)-3-phosphoshikimate = chorismate + phosphate [RHEA:21020]
  Cofactors: FMNH2
  Function: Catalyzes the anti-1,4-elimination of the C-3 phosphate and the C-6 proR hydrogen from 5-enolpyruvylshikimate-3-phosphate (EPSP) to yield chorismate, which is the branch point compound that serves as the starting substrate for the three terminal pathways of aromatic amino acid biosynthesis. This reaction introduces a second double bond into the aromatic ring system.
  Evidence for the pathway: by sequence model

Pathway: chorismate biosynthesis (metabolic intermediate biosynthesis) in Bartonella tribocorum (strain DSM 28219 / CCUG 45778 / CIP 105476 / IBS 506).
